A KEGG ortholog group

[Reactions catalysed]
  Geranylgeranyl diphosphate + H2O <=> (E,E)-Geranyllinalool + Diphosphate (R10533)

[Pathways]
  Diterpenoid biosynthesis (map00904)
  Biosynthesis of secondary metabolites (map01110)

[Functional classification]
  Enzymes > 4. Lyases > 4.2  Carbon-oxygen lyases > 4.2.3  Acting on phosphates > 4.2.3.144  this ortholog

Name of this ortholog: geranyllinalool synthase
KEGG ortholog K17982
Symbol: TPS04, GES
EC: 4.2.3.144

[Genes in model organisms]
  Arabidopsis thaliana (thale cress): TPS04

[Cross-references]
  GO: 0080013

[References]
  Herde M et al. Identification and regulation of TPS04/GES, an Arabidopsis geranyllinalool synthase catalyzing the first step in the formation of the insect-induced volatile C16-homoterpene TMTT. Plant Cell 20:1152-68 (2008) doi:10.1105/tpc.106.049478
